Organism: Brucella melitensis biotype 1 (strain ATCC 23456 / CCUG 17765 / NCTC 10094 / 16M)

Sub-pathway: D-alanine from L-alanine
Step 1 of 1: Alanine racemase, gene alr (BMEII0374), UniProt Q8YD03, EC 5.1.1.1
  L-alanine = D-alanine [RHEA:20249]
  Cofactors: pyridoxal 5'-phosphate
  Evidence for the pathway: by sequence model

Pathway: D-alanine biosynthesis (amino-acid biosynthesis) in Brucella melitensis biotype 1 (strain ATCC 23456 / CCUG 17765 / NCTC 10094 / 16M).
